Aristolochene biosynthesis in Aspergillus terreus

Class: Sesquiterpene biosynthesis

Sub-pathway: aristolochene from farnesyl diphosphate
Step 1 of 1: Aristolochene synthase, gene Ari1, UniProt Q9UR08, EC 4.2.3.9
  (2E,6E)-farnesyl diphosphate = (+)-aristolochene + diphosphate [RHEA:19825] PMID:10775423
  Cofactors: Mg(2+)
